Organism: Salmonella arizonae (strain ATCC BAA-731 / CDC346-86 / RSK2980)

Sub-pathway: L-valine from pyruvate
Step 2 of 4: Ketol-acid reductoisomerase (NADP(+)), gene ilvC (SARI_03745), UniProt A9MJN4, EC 1.1.1.86
  (2R)-2,3-dihydroxy-3-methylbutanoate + NADP(+) = (2S)-2-acetolactate + NADPH + H(+) [RHEA:22068]
  (2R,3R)-2,3-dihydroxy-3-methylpentanoate + NADP(+) = (S)-2-ethyl-2-hydroxy-3-oxobutanoate + NADPH + H(+) [RHEA:13493]
  Cofactors: Mg(2+)
  Evidence for the pathway: by sequence model

Pathway: L-valine biosynthesis (amino-acid biosynthesis) in Salmonella arizonae (strain ATCC BAA-731 / CDC346-86 / RSK2980).
